1-(9Z,12Z-octadecenoyl)-2-(9Z,12Z,15Z-octadecatrienoyl)-3-O-[alpha-D-galactosyl-(1->6)-O-beta-D-galactosyl]-sn-glycerol (cpd25034) in ModelSEED biochemistry

formula C51H86O15, charge 0, mass 938.0; SMILES CC/C=C\C/C=C\C/C=C\CCCCCCCC(=O)O[C@H](COC(=O)CCCCCCC/C=C\C/C=C\CCCCC)CO[C@@H]1O[C@H](CO[C@@H]2O[C@H](CO)[C@H](O)[C@H](O)[C@H]2O)[C@H](O)[C@H](O)[C@H]1O; InChIKey GKSHYDZIFVNLSS-IPDWFASDSA-N

Synonyms: 1-18:2-2-18:3-digalactosyldiacylglycerol; 18:2-18:3-DGDG

MetaCyc CPD-8083

Formed in:
- 1,2-(9Z,12Z-octadecadienoyl)-3-O-[alpha-D-galactosyl-(1->6)-O-beta-D-galactosyl]-sn-glycerol <=> 2 H+ + 1-(9Z,12Z-octadecenoyl)-2-(9Z,12Z,15Z-octadecatrienoyl)-3-O-[alpha-D-galactosyl-(1->6)-O-beta-D-galactosyl]-sn-glycerol (rxn24797, EC 1.14.99.-)
- UDP-galactose + 1-(9Z,12Z-octadecadienoyl)-2-(9Z,12Z,15Z-octadecatrienoyl)-3-O-beta-D-galactosyl-sn-glycerol <=> UDP + H+ + 1-(9Z,12Z-octadecenoyl)-2-(9Z,12Z,15Z-octadecatrienoyl)-3-O-[alpha-D-galactosyl-(1->6)-O-beta-D-galactosyl]-sn-glycerol (rxn37849)
- O2 + 2 H+ + 1,2-(9Z,12Z-octadecadienoyl)-3-O-[alpha-D-galactosyl-(1->6)-O-beta-D-galactosyl]-sn-glycerol + 2 Reduced-ferredoxins <=> 2 H2O + 1-(9Z,12Z-octadecenoyl)-2-(9Z,12Z,15Z-octadecatrienoyl)-3-O-[alpha-D-galactosyl-(1->6)-O-beta-D-galactosyl]-sn-glycerol + 2 Oxidized-ferredoxins (rxn46071)
Consumed in:
- 1-(9Z,12Z-octadecenoyl)-2-(9Z,12Z,15Z-octadecatrienoyl)-3-O-[alpha-D-galactosyl-(1->6)-O-beta-D-galactosyl]-sn-glycerol <=> 2 H+ + 1,2-(9Z,12Z,15Z-octadecatrienoyl)-3-O-[alpha-D-galactosyl-(1->6)-O-beta-D-galactosyl]-sn-glycerol (rxn24799, EC 1.14.99.-)
- O2 + 2 H+ + 1-(9Z,12Z-octadecenoyl)-2-(9Z,12Z,15Z-octadecatrienoyl)-3-O-[alpha-D-galactosyl-(1->6)-O-beta-D-galactosyl]-sn-glycerol + 2 Reduced-ferredoxins <=> 2 H2O + 1,2-(9Z,12Z,15Z-octadecatrienoyl)-3-O-[alpha-D-galactosyl-(1->6)-O-beta-D-galactosyl]-sn-glycerol + 2 Oxidized-ferredoxins (rxn47824)